Trimethadione (JP18/INN)
KEGG drug D00392
Also called: Tridione (TN)

Properties:
  Formula: C6H9NO3
  Exact mass: 143.0582
  Mol weight: 143.14

Efficacy:
  Antiepileptic

Class:
  Neuropsychiatric agent
  DG03199  Antiepileptic agent
  DG02032  Oxazolidine antiepileptic

Classification:
  Anatomical Therapeutic Chemical (ATC) classification > N NERVOUS SYSTEM > N03 ANTIEPILEPTICS > N03A ANTIEPILEPTICS > N03AC Oxazolidine derivatives > N03AC02 Trimethadione
  Therapeutic category of drugs in Japan > 1  Agents affecting nervous system and sensory organs > 11  Agents affecting central nervous system > 113  Antiepileptics > 1133  Oxazolidines
  Drug groups > Neuropsychiatric agent > DG03199  Antiepileptic agent > DG02032  Oxazolidine antiepileptic
  Drug classes > Neuropsychiatric agent > DG03199  Antiepileptic agent
  Drugs listed in the Japanese Pharmacopoeia > Chemicals

Comment:
  Oxazolidine derivative
  Therapeutic category: 1133
  ATC code: N03AC02
  Product: D00392<JP>

Cross-references:
  CAS: 127-48-0
  PubChem: 7847458
  LigandBox: D00392
  NIKKAJI: J2.519D
